Signal Transduction in Fibroblasts (SBML model, repository cellcollective/ccapi) (part 3 of 4)

Publication: PMID 18250321

This model represents a set of generic, commonly expressed receptor signaling pathways, including EGFR, G-protein-coupled receptor (alpha i, alpha q, alpha 12/13, and alpha s ligands), integrin, and stress pathways.

- MKK3 [cytosol]: level 1 if S_116 = 1 and S_24 = 1 or S_101 = 1 and S_24 = 1 or S_16 = 1 and S_24 = 1 or S_22 = 1 and S_24 = 1 or S_39 = 1 and S_24 = 1 or S_5 = 1 and S_24 = 1 or S_25 = 1 and S_24 = 1 or S_49 = 1 and S_24 = 1 or S_126 = 1 and S_24 = 1 or S_70 = 1 and S_24 = 1; otherwise 0
   inputs: Mekk2 [cytosol] (activates), TAK1 [cytosol] (activates), MLK1 [cytosol] (activates), Tpl2 [cytosol] (activates), PAK [cytosol] (activates), Mekk4 [cytosol] (activates), ASK1 [cytosol] (activates), MLK3 [cytosol] (activates), MLK2 [cytosol] (activates), TAO_12 [cytosol] (activates), Mekk3 [cytosol] (activates)
   TAO_1_2 [12] OR Tpl2 [11, 5] OR TAK1 [6, 9, 3, 11, 2] OR MLK3 [9, 2, 11] OR MLK2 [11] OR MLK1 [11] OR MEKK4 [11, 5, 2] OR MEKK3 [8, 3, 11, 5, 14, 7] OR MEKK2 [11, 5] OR PAK [9, 5] can activate MKK3. ASK1 also activate MKK3 [6, 11, 9, 7, 3, 1, 13, 4, 5] and since ASK1 is required for p38/SAPK activation, ASK1 will be in an AND with the other activators.
- Shc [cytosol]: level 1 if S_3 = 1 and S_122 = 1 and S_72 = 1 and not (S_37 = 1 and S_122 = 1 and S_102 = 1 and S_72 = 1 and S_3 = 1); otherwise 0
   inputs: Shc [cytosol] (inhibits), Src [cytosol] (activates), PTEN [cytosol] (dual effect), Fak [cytosol] (activates), EGFR [cytosol] (activates)
   PTEN dephosphorylates (i.e, inactivates) Shc [20, 13, 8, 2, 3, 27]. Src [26, 11, 5, 14, 16, 10, 25, 6] AND with FAK [11, 9, 21, 10, 12, 22] AND EGFR [23, 15, 1, 21, 17] activate Shc.
- SHP2 [cytosol]: level 1 if S_91 = 1; otherwise 0
   inputs: Gab1 [cytosol] (activates)
   Gab1 activates SHP2 {[10, 3, 6, 4, 12, 9, 13, 2, 8]}.
- Mekk2 [cytosol]: level 1 if S_94 = 1 and not (S_39 = 1) and S_3 = 1 or S_122 = 1 and not (S_39 = 1) and S_3 = 1 or S_98 = 1 and not (S_39 = 1) and S_3 = 1 or S_15 = 1 and not (S_39 = 1) and S_3 = 1; otherwise 0
   inputs: Mekk2 [cytosol] (inhibits), Grb2 [cytosol] (activates), Src [cytosol] (activates), PLC_g [cytosol] (activates), PI3K [cytosol] (activates), EGFR [cytosol] (activates)
   The regulation of Mekk2 is not clear. Mekk2 is associated with Lad in resting cells and Mekk2 must be associated with Lad to be activated. After activation, it is dissociated from Lad, but that dissociation is mediated by the activator, e.g., EGFR [2]. This appears to indicate that activation of Mekk2 by phosphorylation precludes subsequent activation by kinases. Thus, we will say that after Mekk2 is turned ON, it must then turn OFF on the next iteration. At that point Mekk2 can be activated again. Phosphorylation of Lad and Mekk2 by EGFR is necessary for the binding of effectors such as Src [
- cAMP [cytosol]: level 1 if S_40 = 1 and not (S_50 = 1) or S_21 = 1 and not (S_50 = 1); otherwise 0
   inputs: PDE4 [cytosol] (inhibits), cAMP [cytosol] (activates), AC [cytosol] (activates)
   Activation (creation) of cAMP is through AC [2, 1, 11, 10]. PDE4 is a negative regulator of cAMP, and we are making it dominant based on the strong localization of PDE4 (by B_Arrestin binding) to the site of cAMP production [9, 13, 3].
- Sos [cytosol]: level 1 if S_112 = 1 and S_35 = 1 and S_67 = 1 or S_98 = 1 and S_67 = 1 and not (S_29 = 1); otherwise 0
   inputs: PIP3_345 [cytosol] (activates), Grb2 [cytosol] (activates), Nck [cytosol] (activates), PIP2_45 [cytosol] (inhibits), Crk [cytosol] (activates), Erk [cytosol] (inhibits)
   PIP2_45 is a negative regulator of Sos, because when it binds Sos's PH domain, it keeps it closed and OFF [27] but has no effect in the activation process. When PI3K is active, it makes PIP3_345 which is necessary for Sos activity [3, 9, 27, 14]. However, activation of Sos is not sufficient for biological activity since is is also necessary that Sos be localized to the membrane. Thus, in this model Sos is defined as ON when it is active AND localized. Grb2 can localize Sos [8, 1, 22, 4, 6, 24, 2, 20, 11], as can Nck AND Crk [10]. Therefore, Grb2 OR {Nck AND Crk} activate Sos [10]. Erk breaks u
- Gbg_1213 [cytosol]: level 1 if S_6 = 1 or S_76 = 1 and not (S_6 = 1) and not (S_42 = 1); otherwise 0
   inputs: alpha_1213R [cytosol] (activates), Ga_1213 [cytosol] (dual effect), Gbg_1213 [cytosol] (inhibits)
   Gbg_12_13 is an idealized Gbg that specifically binds Ga_12_13. Gbg_12_13 is activated by the GPCR alpha-12_13_R when it is associated with Ga12_13 (i.e., when both Ga_12_13 and Gbg_12_13 are OFF). It is deactivated when Ga_12_13 is GDP-bound (OFF) unless they are both OFF and alpha-12_13_R is ON. If Ga_12_13 is ON, then Gbg_12_13 is separated and is ON. {[8, 1, 9, 6, 7, 3, 2]}
- Raf_Rest [cytosol]: level 1 if S_43 = 1 and not (S_135 = 1) or S_135 = 1 and not (S_43 = 1) and not (S_13 = 1) or not (S_43 = 1 or S_13 = 1 or S_135 = 1); otherwise 0
   inputs: Raf_Rest [cytosol] (dual effect), Raf [cytosol] (inhibits), Raf_DeP [cytosol] (dual effect)
   DEFAULT CONTENT
- PI4K [cytosol]: level 1 if S_9 = 1 or S_127 = 1 or S_128 = 1 or S_105 = 1 or S_45 = 1; otherwise 0
   inputs: PKC [cytosol] (activates), Gaq [cytosol] (activates), ARF [cytosol] (activates), Rho [cytosol] (activates), Gai [cytosol] (activates)
   Rho stimulates PI4K [2, 5], as does PKC [3], Gai [3], Gaq [3], and ARF [4]. All of these are in an OR relation.
- PKC [cytosol]: level 1 if S_45 = 1 and not (S_137 = 1) and not (S_130 = 1) and not (S_137 = 1 and S_45 = 1) or S_93 = 1 and S_73 = 1 and S_23 = 1 and not (S_137 = 1 and S_45 = 1) or S_27 = 1 and S_23 = 1 and S_73 = 1 and not (S_137 = 1 and S_45 = 1); otherwise 0
   inputs: PKC [cytosol] (activates), PP2A [cytosol] (inhibits), Trx [cytosol] (inhibits), AA [cytosol] (activates), Ca [cytosol] (activates), PKC_primed [cytosol] (activates), DAG [cytosol] (activates)
   Proposed narrative: PP2A and Trx (dominant) are negative regulators: both of them turn PKC OFF when PKC is ON. When PKC is ON, PP2A is OFF and Trx is OFF, PKC will be ON. PKC can be activated when PKC_primed AND Ca AND (DAG OR AA). Original narrative: DAG activates PKC [41, 47, 27, 14, 26, 22, 34, 10, 9, 13, 35, 24, 4, 32, 37, 17, 3, 36, 46, 21, 30]. Ca can activate PKC [6, 23, 35, 48, 15, 24, 5]. These two are an AND relation. PDK1 is associated with activation of PKC [9, 32, 42, 28, 25, 2, 31, 38], but it appears that PDK1 is necessary but not sufficient to activate inactive PKC [, 32], but
- alpha_sR [cytosol]: level 1 if S_106 = 1 and not (S_74 = 1) and not (S_74 = 1 and (not (S_46 = 1) and not (S_106 = 1) and not (S_68 = 1) or S_106 = 1)) or S_68 = 1 and not (S_74 = 1 and (not (S_46 = 1) and not (S_106 = 1) and not (S_68 = 1) or S_106 = 1)) or S_46 = 1 and not (S_74 = 1 and (not (S_46 = 1) and not (S_106 = 1) and not (S_68 = 1) or S_106 = 1)); otherwise 0
   inputs: alpha_sR [cytosol] (dual effect), Palpha_sR [cytosol] (dual effect), alpha_sL [extracellular] (dual effect), B_Arrestin [cytosol] (inhibits)
   alpha-s_R is stimulated by its ligand alpha-s_lig. GRK phosphorylates alpha-s_R, but this has no effect on its own [13, 4, 2, 6, 12]. When GRK does phosphorylate alpha-s_R, B_Arrestin has to be ON in order to turn alpha-s_R OFF [10, 1]. GRK only phosphorylates alpha-s_R when alpha-s_R is ON [4], so alpha-s_R will be an input to itself. The external inputs will not be dominant to the negative regulators (otherwise the negative regulators really have no effect). Note, our GPCRs are separated into two nodes so that more realistic and precise simulation can be conducted. Since the phosphorylation
- Csk [cytosol]: level 1 if S_2 = 1 and (S_75 = 1 or S_88 = 1 or S_80 = 1 or S_42 = 1 or not (S_75 = 1) and not (S_88 = 1) and not (S_38 = 1) and not (S_80 = 1) and not (S_42 = 1)) or S_72 = 1 and S_122 = 1 and S_2 = 1 and not (S_38 = 1); otherwise 0
   inputs: Src [cytosol] (activates), Gbg_q [cytosol] (dual effect), PKA [cytosol] (dual effect), Cbp [cytosol] (activates), SHP2 [cytosol] (inhibits), Fak [cytosol] (activates), Gbg_i [cytosol] (dual effect), Gbg_1213 [cytosol] (dual effect)
   Cbp is a required positive regulator of Csk[14, 8, 16], thus the following activators are in an AND with Cbp. Fak AND Src also activate Csk by Paxillin phosphorylation [2, 5, 10]. PKA [1, 9, 6] OR Gbg_i OR Gbg_12_13 OR Gbg_q [13, 6, 12] are also positive regulators of Csk. SHP2 is a negative regulator, dominant to Fak AND Src activators [7].
- Sek1 [cytosol]: level 1 if S_101 = 1 and S_24 = 1 or S_70 = 1 and S_24 = 1 or S_84 = 1 and S_24 = 1 or S_16 = 1 and S_24 = 1 or S_39 = 1 and S_24 = 1 or S_5 = 1 and S_24 = 1 or S_49 = 1 and S_24 = 1 or S_126 = 1 and S_24 = 1 or S_116 = 1 and S_24 = 1; otherwise 0
   inputs: Mekk2 [cytosol] (activates), TAK1 [cytosol] (activates), MLK1 [cytosol] (activates), Tpl2 [cytosol] (activates), Mekk4 [cytosol] (activates), ASK1 [cytosol] (activates), MLK3 [cytosol] (activates), MLK2 [cytosol] (activates), Mekk1 [cytosol] (activates), Mekk3 [cytosol] (activates)
   MEKK1 [8, 12, 5, 15, 7, 14, 2, 11, 1, 6] OR MEKK2 [5, 15, 14, 6, 11] OR MEKK3 [5, 15, 14, 6, 11] OR MEKK4 [5, 15, 14, 6, 1] OR MLK3 [12, 11, 5, 15, 14, 1, 11] OR MLK2 [5, 15, 1, 11] OR MLK1 [15, 10] OR Tlp2 [12, 5, 15, 14, 6, 3, 11, 16, 9] OR TAK1 [12, 5, 15, 14, 1, 11, 1] activate Sek1. ASK1 also activate Sek1 [12, 5, 15, 14, 11, 1, 4, 6], and since ASK1 is required for p38/SAPK activation, ASK1 will be in an AND with the other activators.
- MLK1 [cytosol]: level 1 if S_117 = 1 or S_65 = 1; otherwise 0
   inputs: Cdc42 [cytosol] (activates), Rac [cytosol] (activates)
   MLK1 is activated by Rac OR Cdc42 [2].
- PDE4 [cytosol]: level 1 if S_88 = 1 and S_74 = 1 or S_74 = 1 and not (S_29 = 1); otherwise 0
   inputs: PKA [cytosol] (activates), B_Arrestin [cytosol] (activates), Erk [cytosol] (inhibits)
   Proposed new B_Arrestin turns PDE4 ON if Erk is OFF. PKA AND B_Arrestin are dominant to the negative regulation of Erk. Old B_Arrestin [3, 2] and PKA [2] are positive regulators of PDE4; Erk is a negative regulator [3, 2]. B_Arrestin is required for the recruitment of PDE4 [3] to the GPCR and is therefore necessary for PDE4 activation. PKA is dominant to Erk [2, 3].
- PLA2 [cytosol]: level 1 if S_132 = 1 and S_73 = 1 or S_29 = 1 and S_73 = 1 or S_4 = 1 and S_29 = 1 and S_67 = 1 or S_67 = 1 and S_132 = 1 and S_4 = 1; otherwise 0
   inputs: PIP3_345 [cytosol] (activates), CaMK [cytosol] (activates), Ca [cytosol] (activates), PIP2_45 [cytosol] (activates), Erk [cytosol] (activates)
   PLA2 is defined as ON when it is localized and activated. Ca OR (PIP2_45 AND PIP3_345) is required to localize PLA2 to the membrane [6, 9, 8]. Following its localization, PLA2 is activated by its phosphorylation by either Erk or CaMK. [8, 3, 7, 4, 1, 6, 5]
- Ral [cytosol]: level 1 if S_55 = 1 or S_89 = 1 or S_77 = 1; otherwise 0
   inputs: RalGDS [cytosol] (activates), CaM [cytosol] (activates), AND_34 [cytosol] (activates)
   RalGDS is a positive regulator [1, 6, 2, 11, 12, 10, 9]. CaM is a positive regulator [13, 1, 8]. AND34 is a positive regulator of Ral [7]. These are all in an OR [1, 8, 7].
- RasGRF_GRP [cytosol]: level 1 if S_27 = 1 and S_65 = 1 or S_77 = 1 and S_65 = 1; otherwise 0
   inputs: Cdc42 [cytosol] (activates), CaM [cytosol] (activates), DAG [cytosol] (activates)
   RasGrf's and RasGrp's have different tissue distributions with differing amounts of information available on each. Therefore this node is a composite generalization of RasGrf's and RasGrp's designed to have a connection between calcium and Ras. Its inputs are CaM, DAG, and Cdc42. Based on the composite data, the logic will be that Cdc42 is a dominant negative regulator when Cdc42 is off [7], DAG OR CaM can activate RasGRF/RasGRP [3, 11].
- AND_34 [cytosol]: level 1 if S_33 = 1; otherwise 0
   inputs: Cas [cytosol] (activates)
   AND_3_4 is positively regulated by Cas [2, 3, 4, 5, 1].
- PTP1b [cytosol]: level 1 if not (S_133 = 1 or S_3 = 1 and S_139 = 1) or not (S_139 = 1 or S_133 = 1 or S_3 = 1); otherwise 0
   inputs: EGF [extracellular] (activates), Stress [extracellular] (inhibits), EGFR [cytosol] (inhibits)
   PTP1b is active unless regulated by EGFR bound to its ligand [1], or stress [2].
- DOCK180 [cytosol]: level 1 if S_35 = 1 and S_33 = 1 and S_67 = 1; otherwise 0
   inputs: PIP3_345 [cytosol] (activates), Cas [cytosol] (activates), Crk [cytosol] (activates)
   DOCK180 is activated by Crk[6, 5, 2, 10, 8] AND Cas[4, 6, 10, 8, 2] AND the recruitment to the plasma membrane by PIP3_345 [5, 9].
- NIK [cytosol]: level 1 if S_112 = 1 or S_5 = 1; otherwise 0
   inputs: TAK1 [cytosol] (activates), Nck [cytosol] (activates)
   DEFAULT CONTENT
- Pix_Cool [cytosol]: level 1 if S_67 = 1 and S_60 = 1 or S_31 = 1 and S_60 = 1; otherwise 0
   inputs: PIP3_345 [cytosol] (activates), B_Parvin [cytosol] (activates), PIP2_34 [cytosol] (activates)
   Pix_Cool activation requires PI3P's (the products of PI3K). This is necessary for the localization and/or orientation of Pix_Cool at the membrane [4, 8, 6, 5, 2]. However, PI3P's alone do not fully activate Pix_Cool [4]; B_Parvin binding is necessary as well [9]. After Pix_Cool is at the membrane, the presence of Gbg_i+Pak, Cdc42GTP/GDP, or RacGTP/GDP will cause Pix_Cool to be activated specifically for Rac, nonspecifically for Rac or Cdc42, or inhibited. Therefore, the only inputs to Pix_Cool will be PI3P's and B_Parvin. When B_Parvin AND {PIP3_345 OR PIP2_34} are ON, Pix_Cool will be 'ON' an
- B_Parvin [cytosol]: level 1 if S_107 = 1; otherwise 0
   inputs: ILK [cytosol] (activates)
   ILK is necessary and sufficient to activate B_Parvin. [2, 1]
- RKIP [cytosol]: level 1 if S_45 = 1; otherwise 0
   inputs: PKC [cytosol] (activates)
   RKIP is 'ON' when it is phosphorylated by PKC. Therefore, PKC is a positive regulator of RKIP. [1, 3, 4, 2]
- WASP [cytosol]: level 1 if S_72 = 1 and S_65 = 1 and S_35 = 1 and (S_98 = 1 or S_112 = 1 or S_4 = 1) and not (S_10 = 1) or S_65 = 1 and not (S_35 = 1) and not (S_10 = 1) and (S_122 = 1 or S_72 = 1) and (S_98 = 1 or S_112 = 1 or S_4 = 1) and not (S_10 = 1) or S_122 = 1 and S_65 = 1 and S_35 = 1 and (S_98 = 1 or S_112 = 1 or S_4 = 1) and not (S_10 = 1); otherwise 0
   inputs: Cdc42 [cytosol] (activates), Grb2 [cytosol] (activates), Src [cytosol] (activates), Nck [cytosol] (activates), Fak [cytosol] (activates), PIP2_45 [cytosol] (activates), Crk [cytosol] (dual effect), PTPPEST [cytosol] (inhibits)
   Cdc42 activates WASP [11, 4, 24, 20, 12, 6, 21, 18, 7, 23, 22, 16, 19, 13, 8, 9, 5] and Crk is in an AND with Cdc42 [14]. Ccd42 AND Crk are necessary, but they also require either the activity of Nck [14, 11, 7, 2] OR Grb2 [19, 17, 2], or the activity of PIP2_45 [11, 4, 18, 7, 23, 22, 21, 2, 20, 14, 9, 5] Finally, phophorylation by either Src OR Fak is required for WASP activity [10, 3, 10, 9]. PTPPEST negatively regulates the phosphorylation of WASP, and there is evidence that it works against the phosphorylation of the Src family kinases [1, 15, 25].
- MKK6 [cytosol]: level 1 if S_22 = 1 and S_24 = 1 or S_16 = 1 and S_24 = 1 or S_5 = 1 and S_24 = 1 or S_70 = 1 and S_24 = 1 or S_126 = 1 and S_24 = 1 or S_25 = 1 and S_24 = 1; otherwise 0
   inputs: TAK1 [cytosol] (activates), Tpl2 [cytosol] (activates), PAK [cytosol] (activates), Mekk4 [cytosol] (activates), ASK1 [cytosol] (activates), MLK3 [cytosol] (activates), TAO_12 [cytosol] (activates)
   TAK1 [8, 7, 12, 4, 9] OR Mekk4 [4, 6] OR MLK3 [10, 12, 2] OR PAK [6, 3] OR TAO_1_2 [14] OR Tpl2 [6] can activate MKK6. ASK1 can also activate MKK6 [8, 10, 12, 4, 1, 15, 5, 6], and since ASK1 is required for p38/SAPK activation, ASK1 will be in an AND with the other activators.
- Cdc42 [cytosol]: level 1 if S_59 = 1 and not (S_65 = 1) and not (S_117 = 1) and S_25 = 1 and S_80 = 1 and not (S_114 = 1 and S_122 = 1) or S_65 = 1 and S_59 = 1 and not (S_114 = 1) and not (S_114 = 1 and S_122 = 1); otherwise 0
   inputs: RhoGDI [cytosol] (inhibits), Cdc42 [cytosol] (dual effect), Src [cytosol] (activates), PAK [cytosol] (activates), Graf [cytosol] (activates), Pix_Cool [cytosol] (dual effect), Gbg_i [cytosol] (activates), p190RhoGAP [cytosol] (activates), Rac [cytosol] (inhibits), RalBP1 [cytosol] (activates)
   RhoGDI is a dominant negative regulator of Cdc42 [32, 35, 33, 1, 7]. This is true whether Cdc42 is ON or OFF [9]. Src enhances RhoGDI's negative influence [17] and therefore will be required for RhoGDI to have any effect. RalBP1 [21, 15, 26, 22], p190RhoGap [30, 25], and Graf [3] are GAP's and therfore negative regulators. When Cdc42 is ON, they turn it OFF, unless Pix_Cool is ON to keep Cdc42 ON [24]. Pix_Cool is a GEF and therefore a positive regulator [27, 7, 24]. In order to regulate Cdc42, Pak and Gbg_i must be ON [24] and Rac AND Cdc42 must be OFF because when they are ON, the block the
- MKK7 [cytosol]: level 1 if S_49 = 1 and S_24 = 1 or S_101 = 1 and S_24 = 1 or S_84 = 1 and S_24 = 1 or S_39 = 1 and S_24 = 1 or S_116 = 1 and S_24 = 1 or S_70 = 1 and S_24 = 1 or S_16 = 1 and S_24 = 1; otherwise 0
   inputs: Mekk2 [cytosol] (activates), MLK1 [cytosol] (activates), Mekk4 [cytosol] (activates), ASK1 [cytosol] (activates), MLK3 [cytosol] (activates), MLK2 [cytosol] (activates), Mekk1 [cytosol] (activates), Mekk3 [cytosol] (activates)
   MEKK1 [3, 9, 4, 7, 2] OR Mekk2 [10] OR Mekk3 [7, 9, 10] OR Mekk4 [7, 9, 2] MLK1 [7] OR MLK2 [7] OR MLK3 [7] can activate MKK7. ASK1 can also activate MKK7 [8, 1, 7, 6, 9], and since ASK1 is required for p38/SAPK activation, ASK1 will be in an AND with the other activators.
- PIP3_345 [cytosol]: level 1 if S_94 = 1 and S_4 = 1 and not (S_102 = 1 and S_67 = 1) or S_119 = 1 and S_31 = 1 and not (S_102 = 1 and S_67 = 1); otherwise 0
   inputs: PIP3_345 [cytosol] (activates), PTEN [cytosol] (inhibits), PI3K [cytosol] (activates), PIP2_45 [cytosol] (activates), PI5K [cytosol] (activates), PIP2_34 [cytosol] (activates)
   PI3K AND PIP2_45 can activate PIP3_345 [20, 36, 43, 37, 53, 17, 35, 11, 51, 58, 1, 24, 48, 41, 40, 57, 14, 18, 21, 13, 45, 29, 56, 2, 55, 34, 26, 30, 25, 10, 33, 7, 44, 12, 27, 15, 8, 46, 3, 54]. PI5K AND PIP2_34 can also activate [25, 4, 33]. PTEN is a negative regulator, but only if PIP3_345 was ON [6, 56, 49, 47, 32, 31, 26, 57, 29, 55, 16, 28, 53, 54, 38, 4, 12, 1, 33, 42, 52, 19, 5, 50]. PIP3_345 turns OFF if no stimuli is present [53].
- GRK [cytosol]: level 1 if S_74 = 1 and S_122 = 1 and not (S_29 = 1 or S_61 = 1) or S_42 = 1 and S_4 = 1 and not (S_29 = 1 or S_61 = 1) or S_80 = 1 and S_4 = 1 and not (S_29 = 1 or S_61 = 1) or S_75 = 1 and S_4 = 1 and not (S_29 = 1 or S_61 = 1) or S_138 = 1 and S_4 = 1 and not (S_29 = 1 or S_61 = 1); otherwise 0
   inputs: Src [cytosol] (activates), Gbg_q [cytosol] (activates), RKIP [cytosol] (inhibits), Gbg_s [cytosol] (activates), B_Arrestin [cytosol] (activates), PIP2_45 [cytosol] (activates), Gbg_i [cytosol] (activates), Gbg_1213 [cytosol] (activates), Erk [cytosol] (inhibits)
   We are modeling GRK mostly after GRK2. Erk negatively regulates GRK {[8]}. It will be made dominant. RKIP is also a negative regulator to inhibit GRK2 {[7, 4]} {Gbg_s OR Gbg_i OR Gbg_q OR Gbg_12_13} AND PIP2_45 positively regulate GRK {[2, 3]} B_Arrestin AND Src are positive regulators {[8, 9]}. PKC only enhances, so it is included as an input, but it drops out of the logic {[3]}.
- MLK3 [cytosol]: level 1 if S_117 = 1 or S_65 = 1 or S_113 = 1; otherwise 0
   inputs: Cdc42 [cytosol] (activates), IL1_TNFR [cytosol] (activates), Rac [cytosol] (activates)
   MLK3 is activated by Rac and Cdc42 [5, 4, 3, 2] or the IL1-TNFR [6].
- Actin [cytosol]: level 1 if S_78 = 1 and S_104 = 1; otherwise 0
   inputs: Myosin [cytosol] (activates), Arp_23 [cytosol] (activates)
   Actin dynamics are very complicated and beyond the scope of this model. In this model Actin is only required for full focal adhesion formation. Therefore, Actin will be defined as ON when it is polymerized and bound to Myosin. Arp_2_3 is (mainly) responsible for polymerization [25, 5, 1, 11, 17, 13, 14], so Arp_2_3 AND Myosin will be the only two inputs.
- Fak [cytosol]: level 1 if S_122 = 1 and S_72 = 1 and not (S_102 = 1 and S_72 = 1) or S_108 = 1 and S_11 = 1 and not (S_102 = 1 and S_72 = 1); otherwise 0
   inputs: Src [cytosol] (activates), PTEN [cytosol] (inhibits), Integrins [cytosol] (activates), Fak [cytosol] (activates), Talin [cytosol] (activates)
   For the model, Fak is defined as ON when it is autophosphorylated and associated with integrins [45, 41, 8, 11, 48, 54, 6, 23, 13, 35, 9, 3, 50, 26, 7, 20, 24, 53, 16, 43, 40, 30, 29, 1, 25, 15, 20]. Since Talin is the protein that recruits and binds Fak to Integrins [42, 14, 20], Talin AND Integrins must be ON for Fak to be ON. (Note that Integrins ON implies the presence of ECM [see Integrins], so ECM is indirectly required for Fak to be ON. When Fak is ON, it attracts Src which phosphorylates Fak on additional sites, allowing downstream signaling [19, 41, 14, 22, 39, 24, 14, 37, 45, 54, 12,
- Ca [cytosol]: level 1 if S_92 = 1 and not (S_18 = 1); otherwise 0
   inputs: ExtPump [extracellular] (inhibits), IP3R1 [cytosol] (activates)
   Ca is turned ON when IP3R is ON [12, 14, 2, 7, 1, 5, 8, 3, 4, 9, 13, 10, 6]. Ca is turned OFF by external calcium pump (ExtPmp; [11]). We will make negative regulation by the pump dominant.
- B_Arrestin [cytosol]: level 1 if S_81 = 1 or S_1 = 1 or S_106 = 1 or S_123 = 1; otherwise 0
   inputs: Palpha_qR [cytosol] (activates), Palpha_sR [cytosol] (activates), Palpha_iR [cytosol] (activates), Palpha_1213R [cytosol] (activates)
   B_Arrestin is activated by GPCR's when they are phosphorylated by GRK [4, 3, 1, 2]. Therefore, Palpha-s_R OR Palpha-q_R OR Palpha-i_R OR Palpha-12_13_R need to be ON to activate B_Arrestin (for Palpha-s_R see alpha-s_R...).
- Gbg_q [cytosol]: level 1 if S_8 = 1 and not (S_127 = 1) and not (S_75 = 1) or S_127 = 1; otherwise 0
   inputs: alpha_qR [cytosol] (activates), Gbg_q [cytosol] (inhibits), Gaq [cytosol] (dual effect)
   Gbg_q is an idealized Gbg that specifically binds Gaq. Gbg_q is activated by the GPCR a1-AR when it is associated with Gaq (i.e., when both Gaq and Gbg_q are OFF). It is deactivated when Gaq is GDP-bound (OFF) unless they are both OFF and alpha-q_R is ON. If Gaq is ON, then Gbg_q is separated and is ON. {[8, 1, 9, 6, 7, 3, 2]}
- alpha_1213R [cytosol]: level 1 if S_123 = 1 and not (S_74 = 1) and not (S_74 = 1 and (not (S_76 = 1) and not (S_51 = 1) and not (S_123 = 1) or S_123 = 1)) or S_76 = 1 and not (S_74 = 1 and (not (S_76 = 1) and not (S_51 = 1) and not (S_123 = 1) or S_123 = 1)) or S_51 = 1 and not (S_74 = 1 and (not (S_76 = 1) and not (S_51 = 1) and not (S_123 = 1) or S_123 = 1)); otherwise 0
   inputs: alpha_1213R [cytosol] (dual effect), B_Arrestin [cytosol] (inhibits), alpha_1213L [extracellular] (dual effect), Palpha_1213R [cytosol] (dual effect)
   alpha-12_13_R is stimulated by its ligand alpha-12_13. GRK phosphorylates alpha-12_13_R, but this has no effect on its own [13, 4, 5, 6, 12]. When GRK does phosphorylate alpha-12_13_R and B_Arrestin is on, alpha-12_13_R is off [9, 1]. GRK only phosphorylates alpha-12_13_R when alpha-12_13_R is ON [4], so alpha-12_13_R will be an input to itself. The external inputs will not be dominant to the negative regulators (otherwise the negative regulators really have no effect). Note, our GPCRs are separated into two nodes so that more realistic and precise simulation can be conducted. Since the phosph
- CaM [cytosol]: level 1 if S_73 = 1; otherwise 0
   inputs: Ca [cytosol] (activates)
   CaM is activated by Ca [2, 5, 3, 1].
- Arp_23 [cytosol]: level 1 if S_62 = 1; otherwise 0
   inputs: WASP [cytosol] (activates)
   WASP is an activator of Arp_2_3 [4, 10, 9, 5, 15, 12, 14, 1, 8, 7, 3, 16, 2]. When WASP is OFF, Arp_2_3 is OFF. [13]
- Gas [cytosol]: level 1 if S_46 = 1 and not (S_138 = 1) and not (S_88 = 1) and not (S_79 = 1) or S_138 = 1 and not (S_82 = 1) and S_79 = 1; otherwise 0
   inputs: RGS [cytosol] (inhibits), alpha_sR [cytosol] (activates), Gbg_s [cytosol] (dual effect), PKA [cytosol] (inhibits), Gas [cytosol] (dual effect)
   The activator of Gas is the GPCR alpha-s_R [17, 1, 3, 12, 11]. Gbg_is a GDI for Gas, which keeps Gas OFF when it is OFF [7, 9, 8, 12]. PKA is a negative regulator [5, 1, 13], as is RGS [10, 6, 2, 15, 18, 12]. Gas is activated by alpha-s_R when Gas is OFF AND Gbg_is OFF AND PKA is OFF [1, 7, 9, 8, 5, 11, 13]. Gas is deactivated by RGS when Gas is GTP-bound (i.e., ON) [10, 6, 2, 4, 12]. Although PKA is a negative regulator, it only affects the initial activation of Gas, so PKA only affects Gas when Gas is OFF [5, 1, 11, 13]. We are requiring RGS to stimulate the GTPase activity of Gas, so if Gas
- Gbg_i [cytosol]: level 1 if S_120 = 1 and not (S_105 = 1) and not (S_80 = 1) or S_105 = 1; otherwise 0
   inputs: alpha_iR [cytosol] (activates), Gbg_i [cytosol] (inhibits), Gai [cytosol] (dual effect)
   Gbg_i is an idealized Gbg that specifically binds Gai. Gbg_i is activated by the GPCR alpha-i_R when it is associated with Gai (i.e., when both Gai and Gbg_i are OFF). It is deactivated when Gai is GDP-bound (OFF) (and Gbg_is ON) unless they are both OFF and alpha-i_R is ON. If Gai is ON, then Gbg_i is separated and is ON. {[8, 1, 9, 6, 7, 3, 2]}
- Palpha_qR [cytosol]: level 1 if S_8 = 1 and S_69 = 1; otherwise 0
   inputs: alpha_qR [cytosol] (activates), GRK [cytosol] (activates)
   DEFAULT CONTENT
- RGS [cytosol]: level 1 if S_77 = 1 and S_67 = 1; otherwise 0
   inputs: PIP3_345 [cytosol] (activates), CaM [cytosol] (activates)
   There are many different RGS's, each with different mechanisms of regulation. In the model, RGS will be an idealized version of RGS. PIP3_345 keeps RGS associated with the membrane [3, 4] and is a negative regulator [2, 5, 3]. RGS's may also bind to GPCR to dictate specificity in RGS-Ga interactions, but this binding is independent of the activation state of the GPCR [4] so it will be left out. CaM relieves the PIP3_345 mediated inhibition of RGS [1, 2, 3], and it is dominant over PIP3_345. After CaM activation, the idealized RGS is active to all Ga's.
- p120RasGAP [cytosol]: level 1 if S_31 = 1 and not (S_72 = 1 or S_122 = 1) or S_4 = 1 and not (S_72 = 1 or S_122 = 1) or S_3 = 1 and not (S_72 = 1 or S_122 = 1 or S_38 = 1) or S_73 = 1 and not (S_72 = 1 or S_122 = 1) or S_67 = 1 and not (S_72 = 1 or S_122 = 1); otherwise 0
   inputs: PIP3_345 [cytosol] (activates), Src [cytosol] (inhibits), Ca [cytosol] (activates), Fak [cytosol] (inhibits), PIP2_45 [cytosol] (activates), SHP2 [cytosol] (inhibits), EGFR [cytosol] (activates), PIP2_34 [cytosol] (activates)
   DEFAULT CONTENT
- Mekk1 [cytosol]: level 1 if S_58 = 1 and (S_37 = 1 or S_98 = 1) or S_87 = 1 or S_128 = 1 and (S_37 = 1 or S_98 = 1) or S_117 = 1 or S_65 = 1 or S_7 = 1 or S_136 = 1 or S_98 = 1 and S_37 = 1; otherwise 0
   inputs: Grb2 [cytosol] (activates), Cdc42 [cytosol] (activates), Shc [cytosol] (activates), GCK [cytosol] (activates), Trafs [cytosol] (activates), Rho [cytosol] (activates), NIK [cytosol] (activates), Rac [cytosol] (activates), Ras [cytosol] (activates)
   NIK [15, 9, 20, 17, 11, 16, 19], Rho [1], Rac [9, 1, 13, 10, 19], Cdc42 [9, 1, 13], Ras [9, 19, 8], Gck [17, 9, 19, 7], Trafs [9, 7, 2, 14, 19]), and Grb2 AND Shc [9, 3] can all activate Mekk1. They are all in an OR. Other interactions are either not clear in their effects (e.g., Fak [18]) or are accounted for elsewhere (e.g., RhoGEF [5]) and are not included as inputs.
- PDK1 [cytosol]: level 1 if S_122 = 1 or S_95 = 1; otherwise 0
   inputs: Src [cytosol] (activates), p90RSK [cytosol] (activates)
   PIP2_34 [6, 24, 11, 12, 31, 27, 2] OR PIP3_345 [27, 2, 4, 30, 25, 9, 11, 7, 3, 16, 12, 17, 14, 31, 22, 23, 21] are required only to localize PDK1. However, PDK1 has (different) activity in the cytosol and the membrane, so PI3P-mediate localization does not determine the ON/OFF status of PDK1. This means that, from a logical perspective, PI3P's are not inputs to PDK1. Thus, in order to discriminate 'ON in the cytosol' from 'ON in the membrane,' PDK1 and PI3P's will appear as inputs to the appropriate nodes and PI3P's will not appear as inputs to PDK1. As far as the logical inputs to PDK1, it ha
- PA [cytosol]: level 1 if S_17 = 1; otherwise 0
   inputs: PLD [cytosol] (activates)
   PLD creates/activates PA [19, 7, 5, 4, 8, 13, 14, 12, 15, 1, 9, 17, 2, 22, 16, 18, 20] when PA is OFF. Alternatively, PA can be produced from DAG with the help of DGK [19, 7, 3, 17, 6], however the PA produced frrom DAG is polyPA, which is not the same as monoPA produced by PLD. MonoPA seems to be the one regulating the Rho pathway [7, 11, 10]
- Trafs [cytosol]: level 1 if S_113 = 1; otherwise 0
   inputs: IL1_TNFR [cytosol] (activates)
   Trafs are stimulated by IL1_TNFR [2, 1, 6, 3, 4, 5]
- PKA [cytosol]: level 1 if S_85 = 1 and S_40 = 1 and not (S_130 = 1 and S_88 = 1) or S_88 = 1 and S_40 = 1 and not (S_130 = 1 and S_88 = 1); otherwise 0
   inputs: PP2A [cytosol] (inhibits), cAMP [cytosol] (activates), PKA [cytosol] (activates), PDK1 [cytosol] (activates)
   cAMP is absolutely required to be ON for PKA to be ON [10, 6, 15, 8, 18, 22, 17, 5] and will keep it ON, unless PP2A is present. PP2A is a negative regulator (dominant), and deactivates PKA if PKA is ON [19]. PDK1 is necessary for the assembly of the mature enzyme [20, 16, 9, 21, 12], but not sufficient for activity [15]. PDK1 only has an effect on inactive PKA [12, 14].
- RalGDS [cytosol]: level 1 if S_46 = 1 and S_74 = 1 and not (S_45 = 1 or S_7 = 1 and S_85 = 1 and S_67 = 1) or S_76 = 1 and S_74 = 1 and not (S_45 = 1 or S_7 = 1 and S_85 = 1 and S_67 = 1) or S_120 = 1 and S_74 = 1 and not (S_45 = 1 or S_7 = 1 and S_85 = 1 and S_67 = 1) or S_8 = 1 and S_74 = 1 and not (S_45 = 1 or S_7 = 1 and S_85 = 1 and S_67 = 1); otherwise 0
   inputs: PKC [cytosol] (inhibits), PIP3_345 [cytosol] (activates), alpha_iR [cytosol] (activates), alpha_sR [cytosol] (activates), alpha_1213R [cytosol] (activates), alpha_qR [cytosol] (activates), B_Arrestin [cytosol] (activates), PDK1 [cytosol] (activates), Ras [cytosol] (inhibits)
   Ras is a positive regulator of RalGDS, probably by attracting it to the membrane [20, 4, 14, 9, 12, 16, 11, 13, 17, 18, 1, 15, 2, 6, 10]. Once at the membrane, interaction with PDK1 releases an auto-inhibition [2]. While there is some data indicating that Ras is sufficient for RalGDS activation, that may be an artifact due to overexpression [2], so we will have Ras and PDK1 in an AND. PIP3_345 will be an input for RalGDS to indicate that the PDK1 interaction happens at the membrane (see information for PDK1). Phosphorylation by PKC is a suppressor of RalGDS [2], and it will be made dominant. A